FAM110A (family with sequence similarity 110, member A)
Signalling relations curated in SPIKE. Organism: Homo sapiens.

- Interacts with: GRB2 [PMID 17474147]; SLK [PMID 17474147]; ABL1 [PMID 17474147]; NCK1 [PMID 17474147]; MTTP [PMID 17474147]; FYN [PMID 17474147]